Organism: Rattus norvegicus
Source: PhosphoSitePlus kinase-substrate dataset
Notation: residue and position, then seven residues on each side, with modifiable residues in lower case

Substrates (1):
- Plcg1 (phospholipase C, gamma 1): Y1253 EGsFEARyQQPFEDF (in vitro, human kinase); Y783 EGRNPGFyVEANPMP (in vitro, human kinase)

Kinase: Zap70 (zeta chain of T cell receptor associated protein kinase 70)
